Organism: Cunninghamella elegans

Sub-pathway: zymosterol from lanosterol
Step 1 of 6: Lanosterol 14-alpha demethylase, gene CYP51, UniProt Q9UVC3, EC 1.14.14.154
  a 14alpha-methyl steroid + 3 reduced [NADPH--hemoprotein reductase] + 3 O2 => a Delta(14) steroid + formate + 3 oxidized [NADPH--hemoprotein reductase] + 4 H2O + 4 H(+) [RHEA:54028]
  a 14alpha-methyl steroid + reduced [NADPH--hemoprotein reductase] + O2 => a 14alpha-hydroxymethyl steroid + oxidized [NADPH--hemoprotein reductase] + H2O + H(+) [RHEA:68060]
  a 14alpha-hydroxymethyl steroid + reduced [NADPH--hemoprotein reductase] + O2 => a 14alpha-formyl steroid + oxidized [NADPH--hemoprotein reductase] + 2 H2O + H(+) [RHEA:68064]
  a 14alpha-formyl steroid + reduced [NADPH--hemoprotein reductase] + O2 => a Delta(14) steroid + formate + oxidized [NADPH--hemoprotein reductase] + H2O + 2 H(+) [RHEA:68068]
  lanosterol + 3 reduced [NADPH--hemoprotein reductase] + 3 O2 => 4,4-dimethyl-5alpha-cholesta-8,14,24-trien-3beta-ol + formate + 3 oxidized [NADPH--hemoprotein reductase] + 4 H2O + 4 H(+) [RHEA:25286]
  lanosterol + reduced [NADPH--hemoprotein reductase] + O2 => 32-hydroxylanosterol + oxidized [NADPH--hemoprotein reductase] + H2O + H(+) [RHEA:75103]
  32-hydroxylanosterol + reduced [NADPH--hemoprotein reductase] + O2 => 32-oxolanosterol + oxidized [NADPH--hemoprotein reductase] + 2 H2O + H(+) [RHEA:75107]
  32-oxolanosterol + reduced [NADPH--hemoprotein reductase] + O2 => 4,4-dimethyl-5alpha-cholesta-8,14,24-trien-3beta-ol + formate + oxidized [NADPH--hemoprotein reductase] + H2O + 2 H(+) [RHEA:75111]
  eburicol + 3 reduced [NADPH--hemoprotein reductase] + 3 O2 => 14-demethyleburicol + formate + 3 oxidized [NADPH--hemoprotein reductase] + 4 H2O + 4 H(+) [RHEA:75439]
  eburicol + reduced [NADPH--hemoprotein reductase] + O2 => 32-hydroxyeburicol + oxidized [NADPH--hemoprotein reductase] + H2O + H(+) [RHEA:75427]
  32-hydroxyeburicol + reduced [NADPH--hemoprotein reductase] + O2 => 32-oxoeburicol + oxidized [NADPH--hemoprotein reductase] + 2 H2O + H(+) [RHEA:75431]
  32-oxoeburicol + reduced [NADPH--hemoprotein reductase] + O2 => 14-demethyleburicol + formate + oxidized [NADPH--hemoprotein reductase] + H2O + 2 H(+) [RHEA:75435]
  Cofactors: heme
  Location: Membrane
  Function: Sterol 14alpha-demethylase that plays a critical role in the third module of ergosterol biosynthesis pathway, being ergosterol the major sterol component in fungal membranes that participates in a variety of functions (By similarity). The third module or late pathway involves the ergosterol synthesis itself through consecutive reactions that mainly occur in the endoplasmic reticulum (ER) membrane (By similarity). In filamentous fungi, during the initial step of this module, lanosterol (lanosta-8,24-dien-3beta-ol) can be metabolized to eburicol (By similarity). Sterol 14alpha-demethylase catalyzes the three-step oxidative removal of the 14alpha-methyl group (C-32) of both these sterols in the form of formate, and converts eburicol and lanosterol to 14-demethyleburicol (4,4,24-trimethylergosta-8,14,24(28)-trienol) and 4,4-dimethyl-5alpha-cholesta-8,14,24-trien-3beta-ol, respectively, which are further metabolized by other enzymes in the pathway to ergosterol (By similarity). Can also use substrates not intrinsic to fungi, such as 24,25-dihydrolanosterol (DHL), producing 4,4-dimethyl-8,14-cholestadien-3-beta-ol, but at lower rates than the endogenous substrates (By similarity).

Pathway: zymosterol biosynthesis (steroid biosynthesis) in Cunninghamella elegans.
